Pathway: protein lipoylation via endogenous pathway
Organism: Escherichia coli O139:H28 (strain E24377A / ETEC)

Class: Protein modification

Sub-pathway: protein N(6)-(lipoyl)lysine from octanoyl-[acyl-carrier-protein]
Step 1 of 2: Octanoyltransferase, gene lipB (EcE24377A_0655), UniProt A7ZJ18, EC 2.3.1.181
  octanoyl-[ACP] + L-lysyl-[protein] = N(6)-octanoyl-L-lysyl-[protein] + holo-[ACP] + H(+) [RHEA:17665]
  Location: Cytoplasm
  Evidence for the pathway: by sequence model
Step 2 of 2: Lipoyl synthase, gene lipA (EcE24377A_0652), UniProt A7ZJ15, EC 2.8.1.8
  [[Fe-S] cluster scaffold protein carrying a second [4Fe-4S](2+) cluster] + N(6)-octanoyl-L-lysyl-[protein] + 2 oxidized [2Fe-2S]-[ferredoxin] + 2 S-adenosyl-L-methionine + 4 H(+) = [[Fe-S] cluster scaffold protein] + N(6)-[(R)-dihydrolipoyl]-L-lysyl-[protein] + 4 Fe(3+) + 2 hydrogen sulfide + 2 5'-deoxyadenosine + 2 L-methionine + 2 reduced [2Fe-2S]-[ferredoxin] [RHEA:16585]
  Cofactors: [4Fe-4S] cluster
  Location: Cytoplasm
  Function: Catalyzes the radical-mediated insertion of two sulfur atoms into the C-6 and C-8 positions of the octanoyl moiety bound to the lipoyl domains of lipoate-dependent enzymes, thereby converting the octanoylated domains into lipoylated derivatives.
  Evidence for the pathway: by sequence model
